Pathway figure: Synthesis and Antitumor Evaluation of Menthone-Derived Pyrimidine-Urea Compounds as Potential PI3K/Akt/mTOR Signaling Pathway Inhibitor
Paper: Synthesis and Antitumor Evaluation of Menthone-Derived Pyrimidine-Urea Compounds as Potential PI3K/Akt/mTOR Signaling Pathway Inhibitor. Mei Huang, et al. Front Chem. 2021;9:815531. PMC8852737, F4
Text mining of the figure suggests these Homo sapiens genes: TGFB2, XIAP, PARP1, BST1, BMP2, GSTM1, TGFBR1, SOD2, AURKA, MMP2, MMP9, PLAU, ALB, TYMS, PPARG, ANXA5, AR, PGR, IGF1, CDK2, CASP3, GSTP1, HSP90AA1, KDR, FGFR1, HRAS, EGFR, SRC, INSR, CHEK1, BCL2L1, ESR1, MAPK8, CTNNA1, CCNA2, MAPK1, MAPK14, MDM2, MAP2K1, PIK3R1, KIT, JAK2, FGFR2, ITK, VDR, AKT2, IL2, ERBB4, PTPN11, NQO2, PLA2G2A, RARA, ESR2, JAK3, PIK3CG
Text mining of the figure suggests these Mus musculus genes: Tgfb2, Xiap, Parp1, Bst1, Bmp2, Gstm1, Tgfbr1, Sod2, Aurka, Mmp2, Mmp9, Plau, Alb, Tyms, Pparg, Anxa5, Ar, Pgr, Igf1, Cdk2, Casp3, Gstp1, Hsp90aa1, Kdr, Fgfr1, Hras, Egfr, Src, Insr, Chek1, Bcl2l1, Esr1, Mapk8, Ctnna1, Ccna2, Mapk1, Mapk14, Mdm2, Map2k1, Pik3r1, Kit, Jak2, Fgfr2, Itk, Vdr, Akt2, Il2, Erbb4, Ptpn11, Nqo2, Pla2g2a, Rara, Esr2, Jak3, Pik3cg

Caption: Network of potential targets of 4i in the Hela cell line analyzed by STRING.
